Type: protein
Organism: Homo sapiens

Curated causal relations that act on it:
- EPHA3 (Ephrin type-A receptor 3) up-regulates the activity of [this protein] by phosphorylation.
  Evidence (PMID 25505462; Homo sapiens): However, it is possible that etk is a principal activator of Ugd. The phosphorylation of the Ugd protein (a UDP-glucose dehydrogenase) by Etk increases Ugd dehydrogenase activity.

Regulated entity: UXS1
Identifier: Q8NBZ7
Protein name: UDP-glucuronic acid decarboxylase 1